Pathway: glycerol degradation via glycerol kinase pathway
Organism: Staphylococcus aureus (strain MW2)

Class: Polyol metabolism

Sub-pathway: sn-glycerol 3-phosphate from glycerol
Step 1 of 1: Glycerol kinase, gene glpK (MW1183), UniProt Q8NWX7, EC 2.7.1.30
  glycerol + ATP = sn-glycerol 3-phosphate + ADP + H(+) [RHEA:21644]
  Regulation: Activated by phosphorylation and inhibited by fructose 1,6-bisphosphate (FBP).
  Evidence for the pathway: by sequence model

Sub-pathway: glycerone phosphate from sn-glycerol 3-phosphate (aerobic route)
Step 1 of 1: Aerobic glycerol-3-phosphate dehydrogenase, gene glpD (MW1184), UniProt Q7A105, EC 1.1.5.3
  a quinone + sn-glycerol 3-phosphate = dihydroxyacetone phosphate + a quinol [RHEA:18977]
  Cofactors: FAD
  Location: Cytoplasm
